Automatic matches of the figure's words to Homo sapiens gene names (unchecked): LEF1-AS1, WT1-AS, FER1L4, SMAD3, SOX4, PTEN, EGF, SNHG20, GSK3B, EGFR, CTNNB1, LEF1, TNC, EZH2, LRP6, LRP5, MIR875, ASB16-AS1

Caption: A schematic summary of the role of miRNAs and lncRNAs in regulating apoptosis cascade in lung cancer via Wnt/β-catenin pathway. Accumulating evidence has delineated that apoptotic cells are negative for β-catenin. This indicates that the Wnt/β-catenin signaling cascade could be inactive in apoptotic cells. Whilst, β-catenin is expressed in the membrane, cytoplasm, and nucleus of non-apoptotic epithelial cells around these apoptotic cells. Therefore, Wnt/β-catenin signaling cascade could be activated in non-apoptotic epithelial cells via apoptotic cells (). As an illustration, downregulation of miR-125b could play an effective role in inhibiting expression of p-Akt, p-GSK3β, Wnt, and β-catenin, and could promote caspase-3 activity and Bax protein expression in human non-small cell lung cancer. Thereby, this could lead to suppressing the proliferation and triggering the apoptosis of tumor cells (). Furthermore, another study have illustrated that upregulation of lncRNA SNHG20 could have a crucial part in elevating the proliferation and suppressing the apoptosis of NSCLC cells through targeting miR-197 via regulating the Wnt/β-catenin signaling cascade. Downregulation of this lncRNA could result in remarkable reduction of TCF and LEF1 expression in the Wnt/β-catenin pathway ().
Paper: The Impact of lncRNAs and miRNAs on Apoptosis in Lung Cancer. Soudeh Ghafouri-Fard, et al. Front Oncol. 2021;11:714795. PMC8335161, F3
Pathway figure: Impact of lncRNAs and miRNAs on Apoptosis in Lung Cancer
